L-lysine biosynthesis via DAP pathway in Mycobacterium bovis (strain BCG / Tokyo 172 / ATCC 35737 / TMC 1019)

Class: Amino-acid biosynthesis

Sub-pathway: (S)-tetrahydrodipicolinate from L-aspartate
Step 3 of 4: 4-hydroxy-tetrahydrodipicolinate synthase, gene dapA (JTY_2763), UniProt C1AFL5, EC 4.3.3.7
  L-aspartate 4-semialdehyde + pyruvate = (2S,4S)-4-hydroxy-2,3,4,5-tetrahydrodipicolinate + H2O + H(+) [RHEA:34171]
  Location: Cytoplasm
  Function: Catalyzes the condensation of (S)-aspartate-beta-semialdehyde [(S)-ASA] and pyruvate to 4-hydroxy-tetrahydrodipicolinate (HTPA).
  Evidence for the pathway: by sequence model
Step 4 of 4: 4-hydroxy-tetrahydrodipicolinate reductase, gene dapB (JTY_2784), UniProt C1AFN6, EC 1.17.1.8
  (S)-2,3,4,5-tetrahydrodipicolinate + NAD(+) + H2O = (2S,4S)-4-hydroxy-2,3,4,5-tetrahydrodipicolinate + NADH + H(+) [RHEA:35323]
  (S)-2,3,4,5-tetrahydrodipicolinate + NADP(+) + H2O = (2S,4S)-4-hydroxy-2,3,4,5-tetrahydrodipicolinate + NADPH + H(+) [RHEA:35331]
  Location: Cytoplasm
  Function: Catalyzes the conversion of 4-hydroxy-tetrahydrodipicolinate (HTPA) to tetrahydrodipicolinate.
  Evidence for the pathway: by sequence model

Sub-pathway: DL-2,6-diaminopimelate from LL-2,6-diaminopimelate
Step 1 of 1: Diaminopimelate epimerase, gene dapF (JTY_2733), UniProt C1AFI5, EC 5.1.1.7
  (2S,6S)-2,6-diaminopimelate = meso-2,6-diaminopimelate [RHEA:15393]
  Location: Cytoplasm
  Evidence for the pathway: by sequence model
